# hsa-miR-1294

Organism: Homo sapiens
Source: miRTarBase
Content: experimentally tested microRNA to target interactions; genes are those of the organism named

Weak evidence from HITS-CLIP, PMID 19536157 (1):
- KCNMB1 (potassium calcium-activated channel subfamily M regulatory beta subunit 1)

Weak evidence from HITS-CLIP, PMID 23313552 (1):
- IPO9 (importin 9)

Weak evidence from HITS-CLIP, PMID 23824327 (9):
- ARL5A (ARF like GTPase 5A)
- EIF2S3 (eukaryotic translation initiation factor 2 subunit gamma)
- NCS1 (neuronal calcium sensor 1)
- PTPN3 (protein tyrosine phosphatase non-receptor type 3)
- RAX (retina and anterior neural fold homeobox)
- RPP38-DT (RPP38 divergent transcript)
- SNTN (sentan, cilia apical structure protein)
- TTLL7 (tubulin tyrosine ligase like 7)
- ZNF277 (zinc finger protein 277)

Weak evidence from HITS-CLIP, PMID 27418678 (2):
- SCYL3 (SCY1 like pseudokinase 3)
- REEP3 (receptor accessory protein 3)

Weak evidence from PAR-CLIP, PMID 20371350 (2):
CALU, SURF4

Weak evidence from PAR-CLIP, PMID 21572407 (5):
PEX11B, CBX5, SLC16A9, RRM2, NUP155

Weak evidence from PAR-CLIP, PMID 22012620 (1):
- LEFTY1 (left-right determination factor 1)

Weak evidence from PAR-CLIP, PMID 22100165 (2):
- SGCD (sarcoglycan delta)
- ZNF774 (zinc finger protein 774)

Weak evidence from PAR-CLIP, PMID 22291592 (1):
- RAB11FIP4 (RAB11 family interacting protein 4)

Weak evidence from PAR-CLIP, PMID 23446348 (8):
CTSB, DIABLO, DIRAS2, DVL3, RDX, SPRING1, YOD1, ZNF644

Weak evidence from PAR-CLIP, PMID 23592263 (50):
- ABHD14B (abhydrolase domain containing 14B)
- ABHD2 (abhydrolase domain containing 2, acylglycerol lipase)
- AGTRAP (angiotensin II receptor associated protein)
- AREL1 (apoptosis resistant E3 ubiquitin protein ligase 1)
- ATG9A (autophagy related 9A)
- BSCL2 (BSCL2 lipid droplet biogenesis associated, seipin)
- CFL2 (cofilin 2)
- DDX52 (DExD-box helicase 52)
- DPM2 (dolichyl-phosphate mannosyltransferase subunit 2, regulatory)
- E2F3 (E2F transcription factor 3)
- EDN1 (endothelin 1)
- EFHD2 (EF-hand domain family member D2)
- EFNB1 (ephrin B1)
- GARIN3 (golgi associated RAB2 interactor family member 3)
- GLO1 (glyoxalase I)
- GM2A (ganglioside GM2 activator)
- GNB1L (G protein subunit beta 1 like)
- HOXC13 (homeobox C13)
- HSDL1 (hydroxysteroid dehydrogenase like 1)
- IGF1R (insulin like growth factor 1 receptor)
- IL2RB (interleukin 2 receptor subunit beta)
- KCTD21 (potassium channel tetramerization domain containing 21)
- KIAA0930 (KIAA0930)
- KIF3A (kinesin family member 3A)
- KLHDC8B (kelch domain containing 8B)
- KMT2D (lysine methyltransferase 2D)
- LAMA5 (laminin subunit alpha 5)
- LASP1 (LIM and SH3 protein 1)
- LYPLA2 (lysophospholipase 2)
- NAV1 (neuron navigator 1)
- NECAB3 (N-terminal EF-hand calcium binding protein 3)
- NUCB2 (nucleobindin 2)
- OLR1 (oxidized low density lipoprotein receptor 1)
- PANK3 (pantothenate kinase 3)
- PMAIP1 (phorbol-12-myristate-13-acetate-induced protein 1)
- RECK (reversion inducing cysteine rich protein with kazal motifs)
- RNF126 (ring finger protein 126)
- SACK1G (scaffolding CK1 anchoring protein G)
- SEC24A (SEC24 homolog A, COPII component)
- SLC5A6 (solute carrier family 5 member 6)
- SMARCD1 (SWI/SNF related BAF chromatin remodeling complex subunit D1)
- SNX19 (sorting nexin 19)
- SP2 (Sp2 transcription factor)
- TWIST1 (twist family bHLH transcription factor 1)
- XPOT (exportin for tRNA)
- YWHAZ (tyrosine 3-monooxygenase/tryptophan 5-monooxygenase activation protein zeta)
- ZC3HAV1L (ZC3HAV1 like)
- ZDHHC6 (zDHHC palmitoyltransferase 6)
- ZNF385A (zinc finger protein 385A)
- ZNRF3 (zinc and ring finger 3)

Weak evidence from PAR-CLIP, PMID 24398324 (3):
NCOA3, PLCG2, RBFOX2

Weak evidence from PAR-CLIP, PMID 26701625 (18):
- ASGR2 (asialoglycoprotein receptor 2)
- CTDSP1 (CTD small phosphatase 1)
- CXCL8 (C-X-C motif chemokine ligand 8)
- FGF19 (fibroblast growth factor 19)
- KDM2A (lysine demethylase 2A)
- KMT2B (lysine methyltransferase 2B)
- MRPL44 (mitochondrial ribosomal protein L44)
- MSX1 (msh homeobox 1)
- MYH9 (myosin heavy chain 9)
- P4HB (prolyl 4-hydroxylase subunit beta)
- PAPOLG (poly(A) polymerase gamma)
- PHACTR4 (phosphatase and actin regulator 4)
- POLL (DNA polymerase lambda)
- PPIB (peptidylprolyl isomerase B)
- SRF (serum response factor)
- SUSD1 (sushi domain containing 1)
- TOR2A (torsin family 2 member A)
- TRAPPC10 (trafficking protein particle complex subunit 10)

Weak evidence from PAR-CLIP, PMID 27292025 (9):
CLDN12, EIF5AL1, ESCO1, HARBI1, IFITM3, MAGEA12, MEAF6, NR2F6, ZBTB34

Weak evidence from TRAP, PMID 24510096 (1):
MYC
